Pathway figure: Profile of urinary lipid metabolites in healthy dogs
Paper: The profile of urinary lipid metabolites in healthy dogs. Taiki KIDA, et al. J Vet Med Sci. 2022 May;84(5):644-647. PMC9177396, F1
Automatic matches of the figure's words to Homo sapiens gene names (unchecked): COX8A, CPOX, COX5A, COX5B, COX6C, COX7C, COX4I1, COX4I2, COX6A1, COX6A2, COX6B1, COX6B2, COX7A1, COX7A2, COX7B, COX7B2, COX8C, PGK2, PGK1P2, PTGDS, HPGDS, PPIG, CYP17A1, CYP19A1, CYP20A1, CYP21A2, CYP24A1, CYP39A1, TBXAS1, CYP46A1, CYP51A1, CYP1A1, CYP1A2, CYP1B1, CYP11A1, CYP11B1, CYP11B2, CYP2A13, CYP2A6, CYP2A7, CYP2B6, CYP2C18, CYP2C19, CYP2C8, CYP2C9, CYP2D6, CYP2D7, CYP2E1, CYP2F1, CYP2J2, CYP2R1, CYP2S1, CYP2U1, CYP2W1, CYP26A1, CYP26B1, CYP26C1, CYP27A1, CYP27B1, CYP27C1, CYP3A4, CYP3A43, CYP3A5, CYP3A7, CYP4A11, CYP4A22, CYP4B1, CYP4F11, CYP4F12, CYP4F2, CYP4F22, CYP4F3, CYP4F8, CYP4V2, CYP4X1, CYP4Z1, CYP7A1, CYP7B1, CYP8B1, PTGIS, TIMP1, LOX

Caption: Metabolic pathway of arachidonic acid (AA), eicosapentaenoic acid (EPA) and docosahexaenoic acid (DHA). AA (A through D), EPA (E) and DHA (F) metabolic pathways. AA metabolic pathways were further classified by responsible enzymes: cyclooxygenase (COX, A), lipoxygenase (LOX, B), cytochrome P450 (CYP, C), or enzyme-independent oxidation (D). A black-filled circle represents a lipid metabolite which was detected in the present study, while an open circle represents a metabolite which was measured but not detected. A dot represents a metabolite which was not measured in the present study. A black square represents an enzyme responsible for the oxidation.
